Reaction: 1-20:5(5Z,8Z,11Z,14Z,17Z)-2-lysophosphatidylethanolamine (MNXM1091657) + Triacylglycerol (18:1(9Z)/16:0/16:0) (MNXM1094214) = Phosphatidylethanolamine(20:5(5Z,8Z,11Z,14Z,17Z)/16:0) (MNXM1093900) + 1,2-Diacyl-sn-glycerol (1-(9Z)-octadecenoyl,2-hexadecanoyl, 18:1(9Z)/16:0) (MNXM146745)
Not balanced or not checked.
Compounds:
- 1-20:5(5Z,8Z,11Z,14Z,17Z)-2-lysophosphatidylethanolamine (MNXM1091657; biggM:1agpe205)
- Triacylglycerol (18:1(9Z)/16:0/16:0) (MNXM1094214; biggM:tag1819Z160160)
- Phosphatidylethanolamine(20:5(5Z,8Z,11Z,14Z,17Z)/16:0) (MNXM1093900; biggM:pe205n3160)
- 1,2-Diacyl-sn-glycerol (1-(9Z)-octadecenoyl,2-hexadecanoyl, 18:1(9Z)/16:0) (MNXM146745; biggM:12dgr1819Z160)

The same reaction in each source database:
- BiGG: 1-20:5(5Z,8Z,11Z,14Z,17Z)-2-lysophosphatidylethanolamine + Triacylglycerol (18:1(9Z)/16:0/16:0) = 1,2-Diacyl-sn-glycerol (1-(9Z)-octadecenoyl,2-hexadecanoyl, 18:1(9Z)/16:0) + Phosphatidylethanolamine(20:5(5Z,8Z,11Z,14Z,17Z)/16:0)

Names: Phospholipid: diacylglycerol acyltransferase (18:1(9Z)/16:0/16:0)

Source identifiers: BiGG PLDAGAT_OLE_PALM_PALM_PE_14_c
MetaNetX MNXR161864
